Reaction: 1,2-Diacyl-sn-glycerol(18:1(9Z)/20:5(5Z,8Z,11Z,14Z,17Z)) + Phosphatidylcholine(20:5(5Z,8Z,11Z,14Z,17Z)/22:6(4Z,7Z,10Z,13Z,16Z,19Z)) = 1-20:5(5Z,8Z,11Z,14Z,17Z)-2-lysophosphatidylcholine + Triacylglycerol (18:1(9Z)/20:5(5Z,8Z,11Z,14Z,17Z)/22:6(4Z,7Z,10Z,13Z,16Z,19Z))
Not balanced or not checked.

The same reaction in each source database:
- BiGG: 1-20:5(5Z,8Z,11Z,14Z,17Z)-2-lysophosphatidylcholine + Triacylglycerol (18:1(9Z)/20:5(5Z,8Z,11Z,14Z,17Z)/22:6(4Z,7Z,10Z,13Z,16Z,19Z)) = 1,2-Diacyl-sn-glycerol(18:1(9Z)/20:5(5Z,8Z,11Z,14Z,17Z)) + Phosphatidylcholine(20:5(5Z,8Z,11Z,14Z,17Z)/22:6(4Z,7Z,10Z,13Z,16Z,19Z))

Names: Phospholipid: diacylglycerol acyltransferase (18:1(9Z)/20:5(5Z,8Z,11Z,14Z,17Z)/22:6(4Z,7Z,10Z,13Z,16Z,19Z))

Source identifiers: BiGG PLDAGAT_OLE_EPA_DHA_PC_6_c
MetaNetX MNXR161777
